3-dehydrocarnitine + acetyl-CoA = 3-dehydrocarnityl-CoA + acetate
Rhea reaction RHEA:45708

Left side:
- 3-dehydrocarnitine: CHEBI:57885; formula C7H13NO3, charge 0; SMILES C[N+](C)(C)CC(=O)CC(=O)[O-]
- acetyl-CoA [acetyl-CoA(4−)]: CHEBI:57288; formula C23H34N7O17P3S, charge -4; SMILES CC(=O)SCCNC(=O)CCNC(=O)[C@H](O)C(C)(C)COP(=O)([O-])OP(=O)([O-])OC[C@H]1O[C@@H](n2cnc3c(N)ncnc32)[C@H](O)[C@@H]1OP(=O)([O-])[O-]
Right side:
- 3-dehydrocarnityl-CoA [3-dehydrocarnityl CoA(3−)]: CHEBI:85404; formula C28H44N8O18P3S, charge -3; SMILES CC(C)(COP(=O)([O-])OP(=O)([O-])OC[C@H]1O[C@@H](n2cnc3c(N)ncnc32)[C@H](O)[C@@H]1OP(=O)([O-])[O-])[C@@H](O)C(=O)NCCC(=O)NCCSC(=O)CC(=O)C[N+](C)(C)C
- acetate: CHEBI:30089; formula C2H3O2, charge -1; SMILES CC(=O)[O-]
Reaction SMILES (left to right): C[N+](C)(C)CC(=O)CC(=O)[O-].CC(=O)SCCNC(=O)CCNC(=O)[C@H](O)C(C)(C)COP(=O)([O-])OP(=O)([O-])OC[C@H]1O[C@@H](N2C=NC3=C2N=CN=C3N)[C@H](O)[C@@H]1OP(=O)([O-])[O-]>>CC(C)(COP(=O)([O-])OP(=O)([O-])OC[C@H]1O[C@@H](N2C=NC3=C2N=CN=C3N)[C@H](O)[C@@H]1OP(=O)([O-])[O-])[C@@H](O)C(=O)NCCC(=O)NCCSC(=O)CC(=O)C[N+](C)(C)C.CC(=O)[O-]
Status: approved, chemically balanced.

Literature: PMID:19406895
